SynGO synapse annotation of Tenm3
Organism: Mus musculus
Type: Gene Ontology causal activity model
Rationale: "We opted to examine the double deletion of two teneurins (Tenm3 and Tenm4) instead of single deletions of only Tenm3 or Tenm4 because of the potential for redundancy among teneurins. In our experiments, four different approaches, global synapse quantifications, SynaptoTag mapping, trans-synaptic pseudotyped rabies virus tracing, and electrophysiological recordings, established that presynaptic but not postsynaptic Tenm3 and Tenm4 are essential for various synapses formed by MEC neurons onto hippocampal targets (Figs. 5-8)." "Thus Tenm3 and Tenm4 function in brain as presynaptic adhesion molecules that are essential for the formation and/or maintenance of at least a subset of excitatory synapses by binding to postsynaptic non-teneurin ligands since postsynaptic teneurins are not required.". Experimental description: "Mice were infected with AAVs at P0 and analyzed at P13" "25 um thick hippocampal sections were collected as described and labeled with mouse anti-Bassoon (Abcam # 82958;1:250), mouse anti-Homer1 (Synaptic Systems # 160011; 1:250), rabbit anti-Teneurin3 IC29 (1:1,000) primary antibodies and secondary antibodies conjugated to Alexa647 (Thermo Fisher 1:2000) or CF568 (Biotium 1:2,000)."
Gene products: Tenm3

Annotated activities:
1. activity of Tenm3 [immunodetection assay, super-resolution microscopy: PMID 35484136]
   part of: synaptic membrane adhesion (occurs in glutamatergic synapse (part of hippocampal formation)) [PMID 35484136]